Macromolecules in an organism that the file does not name
Subsystem of OptFlux repository model iAK692, a genome-scale metabolic model of an organism that the file does not name. It holds 9 reactions.

reaction | equation | compartment | EC | gene rule | PMID
SP0689 | alpha-D-glucose-6-phosphate + H2O -> cyclitol + phosphate | cytosol | - | - | -
SP0694 | 0.732 dTDP-alpha-L-rhamnose + 0.124 UDP-D-glucose + 0.051 cyclitol + 0.03 peptidoglycan + 0.043 glycogen + 0.022 CMP-N-acetylneuraminate + 5 ATP -> carbohydrate + 5 ADP + 5 phosphate + 0.732 dTDP + 0.124 UDP + 0.022 CMP | cytosol | - | - | -
SP0690 | sn-glycerol-3-phosphate + 0.922 Palmitoyl-ACP (n-C16:0ACP) + 0.212 cis-hexadec-9-enoyl-[acyl-carrier protein] (n-C16:1) + 0.059 Octadecanoyl-ACP (n-C18:0ACP) + 0.101 cis-octadec-11-enoyl-[acyl-carrier protein] (n-C18:1(9)) + 0.271 linoleic-ACP + 0.435 g-linolenic-ACP -> phosphatidic-acid + 2 acyl-carrier-protein | cytosol | - | - | -
SP0692 | phosphatidic-acid + sn-glycerol-3-phosphate + CTP -> glycerol + phosphate + CMP + diphosphate | cytosol | - | - | -
SP0696 | 0.32 monogalactosyldiacylglycerol + 0.131 digalactosyldiacylglycerol + 0.147 sulfoquinovosyldiacylglycerol + 0.216 glycerol + 0.186 triglyceride + ATP -> lipid + ADP + phosphate | cytosol | - | - | -
SP0693 | sn-glycerol-3-phosphate + 0.956 Palmitoyl-ACP (n-C16:0ACP) + 0.573 cis-hexadec-9-enoyl-[acyl-carrier protein] (n-C16:1) + 0.299 Octadecanoyl-ACP (n-C18:0ACP) + 0.425 cis-octadec-11-enoyl-[acyl-carrier protein] (n-C18:1(9)) + 0.377 linoleic-ACP + 0.37 g-linolenic-ACP + H2O -> triglyceride + 3 acyl-carrier-protein + phosphate | cytosol | - | - | -
SP0695 | 0.058 L-isoleucine + 0.094 L-leucine + 0.036 L-lysine + 0.018 L-methionine + 0.039 L-phenylalanine + 0.054 L-threonine + 0.009 L-tryptophan + 0.076 L-valine + 0.053 L-arginine + 0.014 L-histidine + 0.101 L-alanine + 0.098 L-aspartate + 0.132 L-glutamate + 0.007 L-cysteine + 0.086 glycine + 0.038 L-proline + 0.054 L-serine + 0.033 L-tyrosine + 2 GTP + 55 ATP + 2 H2O -> protein + 2 GDP + 55 ADP + diphosphate + 55 phosphate | cytosol | - | - | -
SP0697 | 0.262 ATP + 0.322 GTP + 0.216 UTP + 0.2 CTP + 2 ATP -> RNA + diphosphate + 2 ADP + 2 phosphate | cytosol | - | - | -
SP0698 | 0.279 dTTP + 0.222 dCTP + 0.222 dGTP + 0.279 dATP + 5 ATP -> DNA + diphosphate + 5 ADP + 5 phosphate | cytosol | - | - | -